TLR2 and NLRP3 play regulatory roles in E
TLR2 and NLRP3 Orchestrate Regulatory Roles in Escherichia coli Infection-Induced Septicemia in Mouse Models. Zhiguo Gong, et al. J Innate Immun. 2024;16(1). PMC11548895, F7

TLR2 and NLRP3 play regulatory roles in E. coli infection-induced inflammatory response and sepsis. During E. coli infection, the TLR2 and NLRP3 maintain a balanced expression of inflammatory mediators through the MAPK signaling pathway, preventing excessive tissue damage and regulating mouse mortality. Furthermore, TLR2 and NLRP3 also influence the recruitment of immune cells and enhance bactericidal activity. The red arrows indicate upregulation, and the blue arrows indicate regulatory effect

Candidate Homo sapiens genes, from OCR of the figure and alias matching: NLRP3, TLR2, CXCL10, CXCL11, CXCL12, CXCL13, CXCL14, CXCL9, PF4, CXCL1, CXCL2, CXCL3, CXCL5, CXCL6, CXCL8, PPBP, CRK, MAPK14, MAPK1, AIMP2, GRAP2, AHSA1, POLDIP2, MAPK11, MAPK12, MAPK13, EPHB2, MAPK3
